EC 1.11.2.2: myeloperoxidase (BRENDA) (part 3 of 4)

Franck, T.; Minguet, G.; Delporte, C.; Derochette, S.; Zouaoui Boudjeltia, K.; Van Antwerpen, P.; Gach, O.; Deby-Dupont, G.; Mouithys-Mickalad, A.; Serteyn, D. An immunological method to combine the measurement of active and total myeloperoxidase on the same biological fluid, and its application in finding inhibitors which interact directly with the enzyme (2015), Free Radic. Res., 49, 790-799 .
Organisms: Homo sapiens
Protein: MPO (P05164)
Natural substrates and products: Cl- + H2O2 + H+ -> HClO + H2O
Inhibitors (-): ceruloplasmin; NDS27; paracetamol
Source tissue: neutrophil
Names used: MPO

Maghzal, G.J.; Cergol, K.M.; Shengule, S.R.; Suarna, C.; Newington, D.; Kettle, A.J.; Payne, R.J.; Stocker, R. Assessment of myeloperoxidase activity by the conversion of hydroethidine to 2-chloroethidium (2014), J. Biol. Chem., 289, 5580-5595 .
Organisms: Homo sapiens
Protein: MPO (P05164)
Natural substrates and products: Cl- + H2O2 + H+ -> HClO + H2O
Substrates and products: hydroethidine + Cl- + H2O2 + H+ -> 2-chloroethidium + H2O; L-tyrosine + Cl- + H2O2 + H+ -> 3-chloro-L-tyrosine + H2O
Source tissue: polymorphonuclear leukocyte
Names used: MPO

Kato, Y. Neutrophil myeloperoxidase and its substrates formation of specific markers and reactive compounds during inflammation (2016), J. Clin. Biochem. Nutr., 58, 99-104 .
Organisms: Homo sapiens
Protein: MPO (P05164)
Natural substrates and products: Br- + H2O2 + H+ -> HBrO + H2O; Cl- + H2O2 + H+ -> HClO + H2O; L-tyrosine + H2O2 + H+ -> dityrosine + H2O; serotonin + H2O2 + H+ -> tryptamine dione + H2O; thiocyanate + H2O2 + H+ -> hypothiocyanous acid + H2O; urate + H2O2 + H+ -> ?
Inhibitors (-): 4-aminobenzohydrazide; acetaminophen; azide; ceruloplasmin; curcumin; H2O2; isoniazid; leptosperin; Myricitrin; N-acetyl-L-Lys-L-Tyr-L-Cys-amide; quercetin
Source tissue: neutrophil
Names used: hemi-myeloperoxidase; MPO

Flemmig, J.; Remmler, J.; Roehring, F.; Arnhold, J. (-)-Epicatechin regenerates the chlorinating activity of myeloperoxidase in vitro and in neutrophil granulocytes (2014), J. Inorg. Biochem., 130, 84-91 .
Organisms: Homo sapiens
Protein: MPO (P05164)
Natural substrates and products: Cl- + H2O2 + H+ -> HClO + H2O
Inhibitors (-): 4-aminobenzoic acid hydrazide
Source tissue: neutrophil granulocyte
Names used: MPO

Delporte, C.; Boudjeltia, K.Z.; Noyon, C.; Furtmueller, P.G.; Nuyens, V.; Slomianny, M.C.; Madhoun, P.; Desmet, J.M.; Raynal, P.; Dufour, D.; Koyani, C.N.; Reye, F.; Rousseau, A.; Vanhaeverbeek, M.; Ducobu, J.; Michalski, J.C.; Neve, J.; Vanhamme, L.; Obinger, C.; Malle, E.; Van Antwerpen, P. Impact of myeloperoxidase-LDL interactions on enzyme activity and subsequent posttranslational oxidative modifications of apoB-100 (2014), J. Lipid Res., 55, 747-757 .
Organisms: Homo sapiens
Protein: MPO (P05164)
Natural substrates and products: Cl- + H2O2 + H+ -> HClO + H2O
Substrates and products: L-tyrosine + H2O2 + H+ -> ? + H2O; low density lipoprotein + H2O2 + H+ -> ? + H2O
Cofactors: heme
Source tissue: neutrophil
Cloning: expressed in CHO cells
Names used: MPO

Hair, P.S.; Sass, L.A.; Krishna, N.K.; Cunnion, K.M. Inhibition of myeloperoxidase activity in cystic fibrosis sputum by peptide inhibitor of complement C1 (PIC1) (2017), PLoS ONE, 12, e0170203 .
Organisms: Homo sapiens
Protein: MPO (P05164)
Natural substrates and products: Cl- + H2O2 + H+ -> HClO + H2O
Substrates and products: 2,2'-azino-bis-(3-ethylbenzthiazole-6-sulfonic acid) + H2O2 + H+ -> ?; 3,3',5,5'-tetramethylbenzidine + H2O2 + H+ -> ?; o-dianisidine + H2O2 + H+ -> ?
Cofactors: heme
Inhibitors (-): 4-aminobenzoic acid hydrazide; peptide inhibitor of complement C1 (11.5fold reduction in enzyme activity at 7.5 mM)
Source tissue: neutrophil; sputum
Names used: MPO

Ponthier, J.; Franck, T.; Parrilla-Hernandez, S.; Niesten, A.; de la Rebiere, G.; Serteyn, D.; Deleuze, S. Concentration, activity and biochemical characterization of myeloperoxidase in fresh and post-thaw equine semen and their implication on freezability (2014), Reprod. Domest. Anim., 49, 285-291 .
Organisms: Equus caballus
Natural substrates and products: Cl- + H2O2 + H+ -> HClO + H2O
Cofactors: heme
Source tissue: semen
Subunits: x * 64000, heavy chain of active enzyme, SDS-PAGE; x * 86000, inactive precursor of enzyme, SDS-PAGE
Names used: MPO

Wurtz, N.; Viet, A.; Shaw, S.; Dilger, A.; Valente, M.; Khan, J.; Jusuf, S.; Narayanan, R.; Fernando, G.; Lo, F.; Liu, X.; Locke, G.; Kopcho, L.; Abell, L.; Sleph, P.; Basso, M.; Zhao, L.; Wexler, R.; Duclos, F.; Kick, E. Potent triazolopyridine myeloperoxidase inhibitors (2018), ACS Med. Chem. Lett., 9, 1175-1180 .
Organisms: Homo sapiens
Protein: MPO (P05164)
Natural substrates and products: Cl- + H2O2 + H+ -> HClO + H2O
Substrates and products: Amplex Red + H2O2 -> resorufin + H2O (i.e. 10-acetyl-2,7-dihydroxyphenoxazine)
Cofactors: heme
Inhibitors (-): (5-(((5-amino-3H-[1,2,3]triazolo[4,5-b]pyridin-7-yl)oxy)methyl)-2-phenyl-2H-1,2,3-triazol-4-yl)methanol; 7-(((5-(difluoromethyl)-2-phenyl-2H-1,2,3-triazol-4-yl)methyl)thio)-3H-[1,2,3]triazolo[4,5-b]pyridin-5-amine; 7-((1-phenyl-1H-1,2,3-triazol-4-yl)methoxy)-3H-[1,2,3]triazolo[4,5-b]pyridin-5-amine; 7-((2'-fluorobiphenyl-3-yl)methoxy)-3H-[1,2,3]triazolo[4,5-b]pyridin-5-amine; 7-((2,6-dichlorobenzyl)oxy)-3H-[1,2,3]triazolo[4,5-b]pyridin-5-amine; 7-((2,6-dichlorobenzyl)thio)-3H-[1,2,3]triazolo[4,5-b]pyridin-5-amine; 7-((2-(1H-pyrazol-1-yl)benzyl)oxy)-3H-[1,2,3]triazolo[4,5-b]pyridin-5-amine; 7-((2-(methylsulfonyl)benzyl)oxy)-3H-[1,2,3]triazolo[4,5-b]pyridin-5-amine; 7-((2-fluorobenzyl)thio)-3H-[1,2,3]triazolo[4,5-b]pyridin-5-amine; 7-((3'-fluoro-2-methylbiphenyl-3-yl)methoxy)-3H-[1,2,3]triazolo[4,5-b]pyridin-5-amine; 7-((3'-fluorobiphenyl-3-yl)methoxy)-3H-[1,2,3]triazolo[4,5-b]pyridin-5-amine; 7-((3-phenylisoxazol-5-yl)methoxy)-3H-[1,2,3]triazolo[4,5-b]pyridin-5-amine; 7-((4-chloro-3'-fluorobiphenyl-3-yl)methoxy)-3H-[1,2,3]triazolo[4,5-b]pyridin-5-amine; 7-((5-(difluoromethyl)-2-phenyl-2H-1,2,3-triazol-4-yl)methoxy)-3H-[1,2,3]triazolo[4,5-b]pyridin-5-amine; 7-((5-methyl-2-phenyl-2H-1,2,3-triazol-4-yl)methoxy)-3H-[1,2,3]triazolo [4,5-b]pyridin-5-amine; 7-((5-phenyloxazol-2-yl)methoxy)-3H-[1,2,3]triazolo[4,5-b]pyridin-5-amine; 7-(2-chlorobenzyloxy)-3H-[1,2,3]triazolo[4,5-b]pyridin-5-amine; 7-(2-fluorobenzyloxy)-3H-[1,2,3]triazolo[4,5-b]pyridin-5-amine; 7-(2-methyl-3-(1-methyl-1H-pyrazol-3-yl)benzyloxy)-3H-[1,2,3]triazolo[4,5-b]pyridin-5-amine; 7-(3-(1-methyl-1H-pyrazol-3-yl)benzyloxy)-3H-[1,2,3]triazolo[4,5-b]pyridin-5-amine; 7-(3-(1-methyl-1H-pyrazol-4-yl)benzyloxy)-3H-[1,2,3]triazolo[4,5-b]pyridin-5-amine; 7-(3-chlorobenzyloxy)-3H-[1,2,3]triazolo[4,5-b]pyridin-5-amine; 7-(4-chlorobenzyloxy)-3H-[1,2,3]triazolo[4,5-b]pyridin-5-amine; 7-(benzyloxy)-3a,7a-dihydro-3H-[1,2,3]triazolo[4,5-d]pyrimidin-5-amine; 7-(benzyloxy)-3H-[1,2,3]triazolo[4,5-b]pyridin-5-amine
IC50: 0.0000046 mM for 7-((2,6-dichlorobenzyl)thio)-3H-[1,2,3]triazolo[4,5-b]pyridin-5-amine (at pH 7.4 and 25°C); 0.0000067 mM for 7-((2,6-dichlorobenzyl)oxy)-3H-[1,2,3]triazolo[4,5-b]pyridin-5-amine (at pH 7.4 and 25°C); 0.0000085 mM for 7-(((5-(difluoromethyl)-2-phenyl-2H-1,2,3-triazol-4-yl)methyl)thio)-3H-[1,2,3]triazolo[4,5-b]pyridin-5-amine (at pH 7.4 and 25°C); 0.0000087 mM for 7-((2-fluorobenzyl)thio)-3H-[1,2,3]triazolo[4,5-b]pyridin-5-amine (at pH 7.4 and 25°C); 0.000012 mM for 7-((5-(difluoromethyl)-2-phenyl-2H-1,2,3-triazol-4-yl)methoxy)-3H-[1,2,3]triazolo[4,5-b]pyridin-5-amine (at pH 7.4 and 25°C); 0.000021 mM for 7-((3'-fluorobiphenyl-3-yl)methoxy)-3H-[1,2,3]triazolo[4,5-b]pyridin-5-amine (at pH 7.4 and 25°C); 0.000021 mM for 7-(3-(1-methyl-1H-pyrazol-3-yl)benzyloxy)-3H-[1,2,3]triazolo[4,5-b]pyridin-5-amine (at pH 7.4 and 25°C); 0.000021 mM for 7-(3-chlorobenzyloxy)-3H-[1,2,3]triazolo[4,5-b]pyridin-5-amine (at pH 7.4 and 25°C); 0.000023 mM for 7-((3'-fluoro-2-methylbiphenyl-3-yl)methoxy)-3H-[1,2,3]triazolo[4,5-b]pyridin-5-amine (at pH 7.4 and 25°C); 0.000024 mM for 7-((4-chloro-3'-fluorobiphenyl-3-yl)methoxy)-3H-[1,2,3]triazolo[4,5-b]pyridin-5-amine (at pH 7.4 and 25°C); 0.000026 mM for 7-((2-(1H-pyrazol-1-yl)benzyl)oxy)-3H-[1,2,3]triazolo[4,5-b]pyridin-5-amine (at pH 7.4 and 25°C); 0.000026 mM for 7-(2-chlorobenzyloxy)-3H-[1,2,3]triazolo[4,5-b]pyridin-5-amine (at pH 7.4 and 25°C); 0.000026 mM for 7-(2-methyl-3-(1-methyl-1H-pyrazol-3-yl)benzyloxy)-3H-[1,2,3]triazolo[4,5-b]pyridin-5-amine (at pH 7.4 and 25°C); 0.000026 mM for 7-(4-chlorobenzyloxy)-3H-[1,2,3]triazolo[4,5-b]pyridin-5-amine (at pH 7.4 and 25°C); 0.000027 mM for 7-((5-methyl-2-phenyl-2H-1,2,3-triazol-4-yl)methoxy)-3H-[1,2,3]triazolo [4,5-b]pyridin-5-amine (at pH 7.4 and 25°C); 0.00003 mM for 7-(2-fluorobenzyloxy)-3H-[1,2,3]triazolo[4,5-b]pyridin-5-amine (at pH 7.4 and 25°C); 0.000036 mM for 7-(benzyloxy)-3H-[1,2,3]triazolo[4,5-b]pyridin-5-amine (at pH 7.4 and 25°C); 0.000078 mM for 7-(3-(1-methyl-1H-pyrazol-4-yl)benzyloxy)-3H-[1,2,3]triazolo[4,5-b]pyridin-5-amine (at pH 7.4 and 25°C); 0.00011 mM for 7-(benzyloxy)-3a,7a-dihydro-3H-[1,2,3]triazolo[4,5-d]pyrimidin-5-amine (at pH 7.4 and 25°C); 0.00012 mM for 7-((3-phenylisoxazol-5-yl)methoxy)-3H-[1,2,3]triazolo[4,5-b]pyridin-5-amine (at pH 7.4 and 25°C); 0.00016 mM for 7-((2'-fluorobiphenyl-3-yl)methoxy)-3H-[1,2,3]triazolo[4,5-b]pyridin-5-amine (at pH 7.4 and 25°C); 0.00025 mM for (5-(((5-amino-3H-[1,2,3]triazolo[4,5-b]pyridin-7-yl)oxy)methyl)-2-phenyl-2H-1,2,3-triazol-4-yl)methanol (at pH 7.4 and 25°C); 0.00029 mM for 7-((5-phenyloxazol-2-yl)methoxy)-3H-[1,2,3]triazolo[4,5-b]pyridin-5-amine (at pH 7.4 and 25°C); 0.0004 mM for 7-((1-phenyl-1H-1,2,3-triazol-4-yl)methoxy)-3H-[1,2,3]triazolo[4,5-b]pyridin-5-amine (at pH 7.4 and 25°C); 0.00072 mM for 7-((2-(methylsulfonyl)benzyl)oxy)-3H-[1,2,3]triazolo[4,5-b]pyridin-5-amine (at pH 7.4 and 25°C)
Names used: MPO

Coker, M.; Forbes, L.; Plowman-Holmes, M.; Murdoch, D.; Winterbourn, C.; Kettle, A. Interactions of staphyloxanthin and enterobactin with myeloperoxidase and reactive chlorine species (2018), Arch. Biochem. Biophys., 646, 80-89 .
Organisms: Homo sapiens
Protein: MPO (P05164)
Natural substrates and products: Cl- + H2O2 + H+ -> HClO + H2O
Substrates and products: L-tyrosine + H2O2 + H+ -> ?; thiocyanate + H2O2 + H+ -> ?; urate + H2O2 + H+ -> ?
Cofactors: heme
Inhibitors (-): 2-(3,5-bistrifluoromethylbenzylamino)-6-oxo-1H-pyrimidine-5-carbohydroxamic acid (HX1, reversible inhibition); 3-isobutyl-2-thioxo-7H-purin-6-one (TX1); enterobactin is not an inhibitor of myeloperoxidase; staphyloxanthin
IC50: 0.00003 mM for 2-(3,5-bistrifluoromethylbenzylamino)-6-oxo-1H-pyrimidine-5-carbohydroxamic acid (at pH 7.4, temperature not specified in the publication); 0.0006 mM for 3-isobutyl-2-thioxo-7H-purin-6-one (at pH 7.4, temperature not specified in the publication)
Function: physiological function (myeloperoxidase is a key player in oxidative killing of bacteria. This enzyme uses superoxide and hydrogen peroxide to generate hypochlorous acid - a strong oxidant that is toxic to all bacteria)
Names used: MPO

Gorudko, I.; Grigorieva, D.; Sokolov, A.; Shamova, E.; Kostevich, V.; Kudryavtsev, I.; Syromiatnikova, E.; Vasilyev, V.; Cherenkevich, S.; Panasenko, O. Neutrophil activation in response to monomeric myeloperoxidase (2018), Biochem. Cell Biol., 96, 592-601 .
Organisms: Homo sapiens
Protein: MPO (P05164)
Natural substrates and products: Cl- + H2O2 + H+ -> HClO + H2O
Cofactors: heme
Inhibitors (-): 4-aminobenzoic acid hydrazide
Function: physiological function (by binding to beta2-integrin (CD11b/CD18), dimeric enzyme induces neutrophil activation and adhesion augmenting leukocyte accumulation at sites of inflammation. Monomeric enzyme is less efficient than dimeric enzyme at inducing actin cytoskeleton reorganization, cell survival, and neutrophil degranulation. The decomposition of dimeric enzyme into monomers can serve as a regulatory mechanism that controls enzyme-dependent activation of neutrophils and reduces the proinflammatory effects of the enzyme. Enzyme-induced increase in cytosolic calcium is due to both Ca2+ release from endoplasmic reticulum and Ca2+ entry from extracellular space through calcium channels in the plasma membrane)
Source tissue: blood plasma; neutrophil
Subunits: homodimer (2 * 70000, SDS-PAGE)
Molecular weight: 145000 Da (gel filtration)
Names used: MPO

Vakhrusheva, T.; Sokolov, A.; Kostevich, V.; Vasilyev, V.; Panasenko, O. Enzymatic and bactericidal activity of monomeric and dimeric forms of myeloperoxidase (2018), Biochemistry (Moscow) Suppl. Ser. B, 12, 258-265 .
Organisms: Homo sapiens
Natural substrates and products: Cl- + H2O2 + H+ -> HClO + H2O
Substrates and products: 2,2'-azino-bis-(3-ethylbenzthiazole-6-sulfonic acid) + H2O2 + H+ -> oxidized 2,2'-azino-bis-(3-ethylbenzthiazole-6-sulfonic acid) + H2O; o-dianisidine + H2O2 + H+ -> oxidized o-dianisidine + H2O
Cofactors: heme
Source tissue: blood; HL-60 cell
Subunits: homodimer (2 * 75000, mature enzyme, SDS-PAGE); monomer (the dimeric molecule can be cleaved into two monomeric subunits by HOCl, most probably due to oxidation of the disulfide bond between these subunits)
Molecular weight: 145000 Da (gel filtration)
Purification: heparin-Sepharose column chromatography, phenyl-Sepharose column chromatography, and Sephacryl S-200 HR gel filtration
Names used: donor: H2O2 oxidoreductase; MPO

Santos, M.B.D.; Carvalho Marques, B.; Miranda Ayusso, G.; Rocha Garcia, M.A.; Chiquetto Paracatu, L.; Pauli, I.; Silva Bolzani, V.; Defini Andricopulo, A.; Farias Ximenes, V.; Zeraik, M.L.; Regasini, L.O. Chalcones and their B-aryl analogues as myeloperoxidase inhibitors In silico, in vitro and ex vivo investigations (2021), Bioorg. Chem., 110, 104773 .
Organisms: Homo sapiens
Protein: MPO (P05164)
Natural substrates and products: Cl- + H2O2 + H+ -> HClO + H2O
Cofactors: heme
Inhibitors (-): (2Z)-1-(2-aminophenyl)-3-phenylprop-2-en-1-one; (2Z)-1-(3-aminophenyl)-3-phenylprop-2-en-1-one; (2Z)-1-(4-aminophenyl)-3-(4-methoxyphenyl)prop-2-en-1-one; (2Z)-1-(4-aminophenyl)-3-(4-nitrophenyl)prop-2-en-1-one; (2Z)-1-(4-aminophenyl)-3-(furan-2-yl)prop-2-en-1-one; (2Z)-1-(4-aminophenyl)-3-(naphthalen-1-yl)prop-2-en-1-one; (2Z)-1-(4-aminophenyl)-3-(naphthalen-2-yl)prop-2-en-1-one; (2Z)-1-(4-aminophenyl)-3-(thiophen-2-yl)prop-2-en-1-one; (2Z)-1-(4-aminophenyl)-3-phenylprop-2-en-1-one; (2Z)-1-(4-aminophenyl)-3-[4-(trifluoromethyl)phenyl]prop-2-en-1-one; 4-[(1Z)-3-(4-aminophenyl)-3-oxoprop-1-en-1-yl]benzonitrile; 5-fluorotryptamine; Salicylhydroxamic acid
IC50: 0.00052 mM for 4-[(1Z)-3-(4-aminophenyl)-3-oxoprop-1-en-1-yl]benzonitrile (at 37°C, pH not specified in the publication); 0.00053 mM for (2Z)-1-(4-aminophenyl)-3-(thiophen-2-yl)prop-2-en-1-one (at 37°C, pH not specified in the publication); 0.00054 mM for (2Z)-1-(4-aminophenyl)-3-(furan-2-yl)prop-2-en-1-one (at 37°C, pH not specified in the publication); 0.00056 mM for (2Z)-1-(4-aminophenyl)-3-(4-methoxyphenyl)prop-2-en-1-one (at 37°C, pH not specified in the publication); 0.00056 mM for (2Z)-1-(4-aminophenyl)-3-phenylprop-2-en-1-one (at 37°C, pH not specified in the publication); 0.00063 mM for (2Z)-1-(4-aminophenyl)-3-(4-nitrophenyl)prop-2-en-1-one (at 37°C, pH not specified in the publication); 0.00063 mM for (2Z)-1-(4-aminophenyl)-3-[4-(trifluoromethyl)phenyl]prop-2-en-1-one (at 37°C, pH not specified in the publication); 0.00097 mM for (2Z)-1-(3-aminophenyl)-3-phenylprop-2-en-1-one (at 37°C, pH not specified in the publication); 0.00105 mM for (2Z)-1-(2-aminophenyl)-3-phenylprop-2-en-1-one (at 37°C, pH not specified in the publication); 0.01 mM for (2Z)-1-(4-aminophenyl)-3-(naphthalen-1-yl)prop-2-en-1-one (IC50 above 0.01 mM, at 37°C, pH not specified in the publication); 0.01 mM for (2Z)-1-(4-aminophenyl)-3-(naphthalen-2-yl)prop-2-en-1-one (IC50 above 0.01 mM, at 37°C, pH not specified in the publication); 0.0101 mM for 5-fluorotryptamine (at 37°C, pH not specified in the publication)
Source tissue: neutrophil
Names used: MPO

Shaw, S.A.; Vokits, B.P.; Dilger, A.K.; Viet, A.; Clark, C.G.; Abell, L.M.; Locke, G.A.; Duke, G.; Kopcho, L.M.; Dongre, A.; Gao, J.; Krishnakumar, A.; Jusuf, S.; Khan, J.; Spronk, S.A.; Basso, M.D.; Zhao, L.; Cantor, G.H.; Onorato, J.M.; Wexler, R.R.; Duclos, F.; Kick, E.K. Discovery and structure activity relationships of 7-benzyl triazolopyridines as stable, selective, and reversible inhibitors of myeloperoxidase (2020), Bioorg. Med. Chem., 28, 115723 .
Organisms: Homo sapiens
Protein: MPO (P05164)
Natural substrates and products: Cl- + H2O2 + H+ -> HClO + H2O
Substrates and products: Amplex Red + H2O2 + H+ -> resorufin + H2O
Cofactors: heme
Inhibitors (-): (R)-7-(1,2-diphenylethyl)-1-methyl-1H-[1,2,3]triazolo[4,5-b]pyridin-5-amine; (R)-7-(1,4-diphenylbutyl)-3H-[1,2,3]triazolo[4,5-b]pyridin-5-amine; (R)-7-(1-phenyl-3-((2-(trifluoromethyl)benzyl)amino)propyl)-3H-[1,2,3]triazolo[4,5-b]pyridin-5-amine; (R)-7-(1-phenyl-3-((4-phenylbicyclo[2.2.2]octan-1-yl)amino)propyl)-3H-[1,2,3]triazolo[4,5-b]pyridin-5-amine trifluoroacetate salt; (R)-7-(1-phenyl-3-((pyridin-2-ylmethyl)amino)propyl)-3H-[1,2,3]triazolo[4,5-b]pyridin-5-amine; (R)-7-(1-phenyl-4-(4-phenylpiperidin-1-yl)butyl)-3H-[1,2,3]triazolo[4,5-b]pyridin-5-amine; (R)-7-(3-((2-fluoroethyl)(4-phenylbicyclo[2.2.2]octan-1-yl)amino)-1-phenylpropyl)-3H-[1,2,3]triazolo[4,5-b]pyridin-5-amine; (R)-7-(3-(benzylamino)-1-phenylpropyl)-3H-[1,2,3]triazolo[4,5-b]pyridin-5-amine; (R)-7-(3-(benzyloxy)-1-phenylpropyl)-3H-[1,2,3]triazolo[4,5-b]pyridin-5-amine; (R)-7-(3-(methyl(4-phenylbicyclo[2.2.2]octan-1-yl)amino)-1-phenylpropyl)-3H-[1,2,3]triazolo[4,5-b]pyridin-5-amine; 2-[6-(5-chloro-2-methoxyphenyl)-4-oxo-2-sulfanylidene-3,4-dihydropyrimidin-1(2H)-yl]acetamide (i.e. PF-06282999, irreversible inhibitor); 2-[[3,5-bis(trifluoromethyl)benzyl]amino]-N,4-dihydroxypyrimidine-5-carboxamide; 3-((5-amino-3H-[1,2,3]triazolo[4,5-b] pyridin-7-yl)methyl)benzonitrile; 3-([(2R)-oxolan-2-yl]methyl)-2-sulfanylidene-1,2,3,7-tetrahydro-6H-purin-6-one (i.e. TX4, irreversible inhibitor); 7-((R)-1-phenyl-3-(((1R,3R)-3-phenylcyclopentyl)amino)propyl)-3H-[1,2,3]triazolo[4,5-b]pyridin-5-amine; 7-((R)-1-phenyl-3-(((1R,4S)-4-phenyl-1,2,3,4-tetrahydronaphthalen-1-yl)amino)propyl)-3H-[1,2,3]triazolo[4,5-b]pyridin-5-amine; 7-((R)-1-phenyl-3-(((1S,3S)-3-phenyl-2,3-dihydro-1H-inden-1-yl)amino)propyl)-3H-[1,2,3]triazolo[4,5-b]pyridin-5-amine; 7-((R)-1-phenyl-3-(((3R,6S)-6-phenyltetrahydro-2H-pyran-3-yl)amino)propyl)-3H-[1,2,3]triazolo[4,5-b]pyridin-5-amine; 7-((R)-1-phenyl-3-((trans-4-phenylcyclohexyl)amino)propyl)-3H-[1,2,3]triazolo[4,5-b]pyridin-5-amine; 7-((R)-3-(((S)-2,3-dihydro-1H-inden-1-yl)amino)-1-phenylpropyl)-3H-[1,2,3]triazolo[4,5-b]pyridin-5-amine; 7-(1,4-diphenylpropyl)-3H-[1,2,3]triazolo[4,5-b]pyridin-5-amine; 7-(1-phenyl-3-((1-phenyl-2-oxabicyclo[2.2.2]octan-4-yl)amino)propyl)-3H-[1,2,3]triazolo[4,5-b]pyridin-5-amine; 7-(2-chlorobenzyl)-3H-[1,2,3]triazolo [4,5-b]pyridin-5-amine; 7-(2-fluorobenzyl)-3H-[1,2,3]triazolo[4,5-b]pyridin-5-amine; 7-(3-(trifluoromethyl)benzyl)-3H-[1,2,3]triazolo[4,5-b]pyridin-5-amine; 7-(3-chlorobenzyl)-3H-[1,2,3]triazolo [4,5-b]pyridin-5-amine; 7-(3-methoxycarbonylbenzyl)-3H-[1,2,3]triazolo [4,5-b]pyridin-5-amine; 7-(3-phenylbenzyl)-3H-[1,2,3]triazolo [4,5-b]pyridin-5-amine; 7-(4-chlorobenzyl)-3H-[1,2,3]triazolo [4,5-b]pyridin-5-amine; 7-(benzyloxy)-3H-[1,2,3]triazolo[4,5-b]pyridin-5-amine; 7-(naphthalen-2-ylmethyl)-3H-[1,2,3] triazolo[4,5-b]pyridin-5-amine; 7-benzyl-3H-[1,2,3]triazolo[4,5-b]pyridin-5-amine; tryptamine
IC50: 0.000017 mM for 7-(3-methoxycarbonylbenzyl)-3H-[1,2,3]triazolo [4,5-b]pyridin-5-amine (at pH 7.4 and 25°C); 0.000026 mM for 3-((5-amino-3H-[1,2,3]triazolo[4,5-b] pyridin-7-yl)methyl)benzonitrile (at pH 7.4 and 25°C); 0.000032 mM for 7-(3-chlorobenzyl)-3H-[1,2,3]triazolo [4,5-b]pyridin-5-amine (at pH 7.4 and 25°C); 0.000036 mM for 7-(benzyloxy)-3H-[1,2,3]triazolo[4,5-b]pyridin-5-amine (at pH 7.4 and 25°C); 0.000043 mM for 7-benzyl-3H-[1,2,3]triazolo[4,5-b]pyridin-5-amine (at pH 7.4 and 25°C); 0.000046 mM for 7-(2-fluorobenzyl)-3H-[1,2,3]triazolo[4,5-b]pyridin-5-amine (at pH 7.4 and 25°C); 0.000077 mM for 7-(3-phenylbenzyl)-3H-[1,2,3]triazolo [4,5-b]pyridin-5-amine (at pH 7.4 and 25°C); 0.000188 mM for 7-(naphthalen-2-ylmethyl)-3H-[1,2,3] triazolo[4,5-b]pyridin-5-amine (at pH 7.4 and 25°C); 0.00099 mM for 7-(2-chlorobenzyl)-3H-[1,2,3]triazolo [4,5-b]pyridin-5-amine (at pH 7.4 and 25°C); 0.001426 mM for 7-(3-(trifluoromethyl)benzyl)-3H-[1,2,3]triazolo[4,5-b]pyridin-5-amine (at pH 7.4 and 25°C); 0.0093 mM for 7-(4-chlorobenzyl)-3H-[1,2,3]triazolo [4,5-b]pyridin-5-amine (at pH 7.4 and 25°C)
Crystal structure: hanging drop vapor diffusion method, using 100 mM HEPES (pH 7.5), 150 mM NaCl, 20-25% (w/v) PEG3350
Purification: Superdex 75 gel filtration
Names used: MPO

Hu, C.H.; Neissel Valente, M.W.; Halpern, O.S.; Jusuf, S.; Khan, J.A.; Locke, G.A.; Duke, G.J.; Liu, X.; Duclos, F.J.; Wexler, R.R.; Kick, E.K.; Smallheer, J.M. Small molecule and macrocyclic pyrazole derived inhibitors of myeloperoxidase (MPO) (2021), Bioorg. Med. Chem. Lett., 42, 128010 .
Organisms: Homo sapiens
Natural substrates and products: Cl- + H2O2 + H+ -> HClO + H2O
Cofactors: heme
Inhibitors (-): 1-(2-[(propan-2-yl)oxy]ethyl)-2-sulfanylidene-1,2,3,5-tetrahydro-4H-pyrrolo[3,2-d]pyrimidin-4-one (i.e. AZD-3241, irreversible inhibitor); 2-[6-(5-chloro-2-methoxyphenyl)-4-oxo-2-sulfanylidene-3,4-dihydropyrimidin-1(2H)-yl]acetamide (i.e. PF-06282999, irreversible inhibitor); 3-[(4-fluorophenyl)methyl]-2-sulfanylidene-1,2,3,7-tetrahydro-6H-purin-6-one (i.e. TX2, irreversible inhibitor); 7-(5-amino-3H-[1,2,3]triazolo[4,5-b]pyridin-7-yl)-13-(2-phenylethyl)-3,4,10,13-tetraazatricyclo[13.3.1.13,6]icosa-1(19),4,6(20),15,17-pentaen-12-one; 7-(benzyloxy)-3H-[1,2,3]triazolo[4,5-d]pyrimidin-5-amine; 7-([1-[(3-benzylphenyl)methyl]-1H-pyrazol-3-yl]methyl)-3H-[1,2,3]triazolo[4,5-b]pyridin-5-amine; 7-([1-[(3-phenoxyphenyl)methyl]-1H-pyrazol-3-yl]methyl)-3H-[1,2,3]triazolo[4,5-b]pyridin-5-amine; 7-([1-[(3-[[(3S)-pyrrolidin-3-yl]oxy]phenyl)methyl]-1H-pyrazol-3-yl]methyl)-3H-[1,2,3]triazolo[4,5-b]pyridin-5-amine; 7-benzyl-3H-[1,2,3]triazolo[4,5-b]pyridin-5-amine; 7-[(1-benzyl-1H-pyrazol-3-yl)methyl]-3H-[1,2,3]triazolo[4,5-b]pyridin-5-amine; 7-[(1-phenyl-1H-pyrazol-3-yl)methyl]-3H-[1,2,3]triazolo[4,5-b]pyridin-5-amine; 7-[(1-[[3-(piperidin-4-yl)phenyl]methyl]-1H-pyrazol-3-yl)methyl]-3H-[1,2,3]triazolo[4,5-b]pyridin-5-amine; 7-[(17S)-18-phenyl-16-oxa-2,8,9-triazapentacyclo[16.2.2.11,17.16,9.111,15]pentacosa-6(25),7,11(24),12,14-pentaen-5-yl]-3H-[1,2,3]triazolo[4,5-b]pyridin-5-amine; 7-[(1R)-1-phenyl-3-[(4-phenylbicyclo[2.2.2]octan-1-yl)amino]propyl]-3H-[1,2,3]triazolo[4,5-b]pyridin-5-amine; 7-[(1R)-3-[[(1R)-2,3-dihydro-1H-inden-1-yl]amino]-1-phenylpropyl]-3H-[1,2,3]triazolo[4,5-b]pyridin-5-amine; 7-[(2-fluorobenzyl)sulfanyl]-3H-[1,2,3]triazolo[4,5-b]pyridin-5-amine; 7-[(3R,4S,6S)-4-benzyl-2-oxa-7,13,14-triazatetracyclo[14.3.1.13,6.111,14]docosa-1(20),11(21),12,16,18-pentaen-10-yl]-3H-[1,2,3]triazolo[4,5-b]pyridin-5-amine; 7-[14'-oxa-3',4',10'-triazaspiro[cyclopentane-1,12'-tricyclo[13.3.1.13,6]icosane]-1'(19'),4',6'(20'),15',17'-pentaen-7'-yl]-3H-[1,2,3]triazolo[4,5-b]pyridin-5-amine; 7-[17-oxa-3,4,10-triazatetracyclo[16.3.1.13,6.112,16]tetracosa-1(22),4,6(24),12(23),13,15,18,20-octaen-7-yl]-3H-[1,2,3]triazolo[4,5-b]pyridin-5-amine; 7-[17-oxa-3,4,10-triazatetracyclo[17.3.1.13,6.112,16]pentacosa-1(23),4,6(25),12(24),13,15,19,21-octaen-7-yl]-3H-[1,2,3]triazolo[4,5-b]pyridin-5-amine; 7-[18-oxa-3,4,10-triazatetracyclo[17.3.1.13,6.112,16]pentacosa-1(23),4,6(25),12(24),13,15,19,21-octaen-7-yl]-3H-[1,2,3]triazolo[4,5-b]pyridin-5-amine; 7-[18-oxa-3,4,10-triazatetracyclo[17.3.1.13,6.113,17]pentacosa-1(23),4,6(25),13(24),14,16,19,21-octaen-7-yl]-3H-[1,2,3]triazolo[4,5-b]pyridin-5-amine; 7-[18-oxa-3,4,10-triazatetracyclo[18.3.1.13,6.113,17]hexacosa-1(24),4,6(26),13(25),14,16,20,22-octaen-7-yl]-3H-[1,2,3]triazolo[4,5-b]pyridin-5-amine; 7-[3-oxa-10,11,17-triazatetracyclo[16.2.2.14,8.110,13]tetracosa-4(24),5,7,11,13(23)-pentaen-14-yl]-3H-[1,2,3]triazolo[4,5-b]pyridin-5-amine; 7-[8,9,15-triazatetracyclo[16.3.1.12,6.18,11]tetracosa-1(22),2(24),3,5,9,11(23),18,20-octaen-12-yl]-3H-[1,2,3]triazolo[4,5-b]pyridin-5-amine; 7-[[1-(1,2,3,4-tetrahydroisoquinolin-6-ylmethyl)-1H-pyrazol-3-yl]methyl]-3H-[1,2,3]triazolo[4,5-b]pyridin-5-amine; 7-[[1-(4-fluorophenyl)-1H-pyrazol-3-yl]methyl]-3H-[1,2,3]triazolo[4,5-b]pyridin-5-amine; 7-[[1-(biphenyl-3-yl)-1H-pyrazol-3-yl]methyl]-3H-[1,2,3]triazolo[4,5-b]pyridin-5-amine; 7-[[1-(biphenyl-3-ylmethyl)-1H-pyrazol-3-yl]methyl]-3H-[1,2,3]triazolo[4,5-b]pyridin-5-amine; 7-[[1-(isoquinolin-6-ylmethyl)-1H-pyrazol-3-yl]methyl]-3H-[1,2,3]triazolo[4,5-b]pyridin-5-amine; 7-[[1-(naphthalen-2-ylmethyl)-1H-pyrazol-3-yl]methyl]-3H-[1,2,3]triazolo[4,5-b]pyridin-5-amine; 7-[[1-(pyridin-2-yl)-1H-pyrazol-3-yl]methyl]-3H-[1,2,3]triazolo[4,5-b]pyridin-5-amine; 7-[[1-([3-[(2,3-dihydro-1H-isoindol-4-yl)oxy]phenyl]methyl)-1H-pyrazol-3-yl]methyl]-3H-[1,2,3]triazolo[4,5-b]pyridin-5-amine
IC50: 0.000001 mM for 7-[(1R)-1-phenyl-3-[(4-phenylbicyclo[2.2.2]octan-1-yl)amino]propyl]-3H-[1,2,3]triazolo[4,5-b]pyridin-5-amine (pH and temperature not specified in the publication); 0.000005 mM for 7-[(3R,4S,6S)-4-benzyl-2-oxa-7,13,14-triazatetracyclo[14.3.1.13,6.111,14]docosa-1(20),11(21),12,16,18-pentaen-10-yl]-3H-[1,2,3]triazolo[4,5-b]pyridin-5-amine (pH and temperature not specified in the publication); 0.000007 mM for 7-[(17S)-18-phenyl-16-oxa-2,8,9-triazapentacyclo[16.2.2.11,17.16,9.111,15]pentacosa-6(25),7,11(24),12,14-pentaen-5-yl]-3H-[1,2,3]triazolo[4,5-b]pyridin-5-amine (pH and temperature not specified in the publication); 0.000008 mM for 7-[17-oxa-3,4,10-triazatetracyclo[17.3.1.13,6.112,16]pentacosa-1(23),4,6(25),12(24),13,15,19,21-octaen-7-yl]-3H-[1,2,3]triazolo[4,5-b]pyridin-5-amine (pH and temperature not specified in the publication); 0.000014 mM for 7-[18-oxa-3,4,10-triazatetracyclo[17.3.1.13,6.113,17]pentacosa-1(23),4,6(25),13(24),14,16,19,21-octaen-7-yl]-3H-[1,2,3]triazolo[4,5-b]pyridin-5-amine (pH and temperature not specified in the publication); 0.000017 mM for 7-[18-oxa-3,4,10-triazatetracyclo[18.3.1.13,6.113,17]hexacosa-1(24),4,6(26),13(25),14,16,20,22-octaen-7-yl]-3H-[1,2,3]triazolo[4,5-b]pyridin-5-amine (pH and temperature not specified in the publication); 0.000021 mM for 7-[8,9,15-triazatetracyclo[16.3.1.12,6.18,11]tetracosa-1(22),2(24),3,5,9,11(23),18,20-octaen-12-yl]-3H-[1,2,3]triazolo[4,5-b]pyridin-5-amine (pH and temperature not specified in the publication); 0.000025 mM for 7-[18-oxa-3,4,10-triazatetracyclo[17.3.1.13,6.112,16]pentacosa-1(23),4,6(25),12(24),13,15,19,21-octaen-7-yl]-3H-[1,2,3]triazolo[4,5-b]pyridin-5-amine (pH and temperature not specified in the publication); 0.000026 mM for 7-[14'-oxa-3',4',10'-triazaspiro[cyclopentane-1,12'-tricyclo[13.3.1.13,6]icosane]-1'(19'),4',6'(20'),15',17'-pentaen-7'-yl]-3H-[1,2,3]triazolo[4,5-b]pyridin-5-amine (pH and temperature not specified in the publication); 0.000026 mM for 7-[[1-([3-[(2,3-dihydro-1H-isoindol-4-yl)oxy]phenyl]methyl)-1H-pyrazol-3-yl]methyl]-3H-[1,2,3]triazolo[4,5-b]pyridin-5-amine (pH and temperature not specified in the publication); 0.000029 mM for 7-(5-amino-3H-[1,2,3]triazolo[4,5-b]pyridin-7-yl)-13-(2-phenylethyl)-3,4,10,13-tetraazatricyclo[13.3.1.13,6]icosa-1(19),4,6(20),15,17-pentaen-12-one (pH and temperature not specified in the publication); 0.000031 mM for 7-[3-oxa-10,11,17-triazatetracyclo[16.2.2.14,8.110,13]tetracosa-4(24),5,7,11,13(23)-pentaen-14-yl]-3H-[1,2,3]triazolo[4,5-b]pyridin-5-amine (pH and temperature not specified in the publication); 0.000036 mM for 7-[17-oxa-3,4,10-triazatetracyclo[16.3.1.13,6.112,16]tetracosa-1(22),4,6(24),12(23),13,15,18,20-octaen-7-yl]-3H-[1,2,3]triazolo[4,5-b]pyridin-5-amine (pH and temperature not specified in the publication); 0.000039 mM for 7-([1-[(3-benzylphenyl)methyl]-1H-pyrazol-3-yl]methyl)-3H-[1,2,3]triazolo[4,5-b]pyridin-5-amine (pH and temperature not specified in the publication); 0.00004 mM for 7-[(2-fluorobenzyl)sulfanyl]-3H-[1,2,3]triazolo[4,5-b]pyridin-5-amine (pH and temperature not specified in the publication); 0.000044 mM for 7-([1-[(3-phenoxyphenyl)methyl]-1H-pyrazol-3-yl]methyl)-3H-[1,2,3]triazolo[4,5-b]pyridin-5-amine (pH and temperature not specified in the publication); 0.000046 mM for 7-([1-[(3-[[(3S)-pyrrolidin-3-yl]oxy]phenyl)methyl]-1H-pyrazol-3-yl]methyl)-3H-[1,2,3]triazolo[4,5-b]pyridin-5-amine (pH and temperature not specified in the publication); 0.000052 mM for 7-[[1-(naphthalen-2-ylmethyl)-1H-pyrazol-3-yl]methyl]-3H-[1,2,3]triazolo[4,5-b]pyridin-5-amine (pH and temperature not specified in the publication); 0.000053 mM for 7-[[1-(4-fluorophenyl)-1H-pyrazol-3-yl]methyl]-3H-[1,2,3]triazolo[4,5-b]pyridin-5-amine (pH and temperature not specified in the publication); 0.000054 mM for 7-[[1-(pyridin-2-yl)-1H-pyrazol-3-yl]methyl]-3H-[1,2,3]triazolo[4,5-b]pyridin-5-amine (pH and temperature not specified in the publication); 0.000055 mM for 7-[(1-phenyl-1H-pyrazol-3-yl)methyl]-3H-[1,2,3]triazolo[4,5-b]pyridin-5-amine (pH and temperature not specified in the publication)
IC50: 0.000055 mM for 7-[[1-(biphenyl-3-ylmethyl)-1H-pyrazol-3-yl]methyl]-3H-[1,2,3]triazolo[4,5-b]pyridin-5-amine (pH and temperature not specified in the publication); 0.000058 mM for 7-[(1R)-3-[[(1R)-2,3-dihydro-1H-inden-1-yl]amino]-1-phenylpropyl]-3H-[1,2,3]triazolo[4,5-b]pyridin-5-amine (pH and temperature not specified in the publication); 0.000058 mM for 7-[[1-(1,2,3,4-tetrahydroisoquinolin-6-ylmethyl)-1H-pyrazol-3-yl]methyl]-3H-[1,2,3]triazolo[4,5-b]pyridin-5-amine (pH and temperature not specified in the publication); 0.00008 mM for 7-benzyl-3H-[1,2,3]triazolo[4,5-b]pyridin-5-amine (pH and temperature not specified in the publication); 0.000085 mM for 7-[[1-(biphenyl-3-yl)-1H-pyrazol-3-yl]methyl]-3H-[1,2,3]triazolo[4,5-b]pyridin-5-amine (pH and temperature not specified in the publication); 0.0001 mM for 7-[(1-[[3-(piperidin-4-yl)phenyl]methyl]-1H-pyrazol-3-yl)methyl]-3H-[1,2,3]triazolo[4,5-b]pyridin-5-amine (pH and temperature not specified in the publication); 0.00012 mM for 7-[(1-benzyl-1H-pyrazol-3-yl)methyl]-3H-[1,2,3]triazolo[4,5-b]pyridin-5-amine (pH and temperature not specified in the publication); 0.00014 mM for 7-[[1-(isoquinolin-6-ylmethyl)-1H-pyrazol-3-yl]methyl]-3H-[1,2,3]triazolo[4,5-b]pyridin-5-amine (pH and temperature not specified in the publication); 0.00019 mM for 7-(benzyloxy)-3H-[1,2,3]triazolo[4,5-d]pyrimidin-5-amine (pH and temperature not specified in the publication)
Names used: MPO

Jin, Z.; Zhou, L.; Tian, R.; Lu, N. Myeloperoxidase targets apolipoprotein A-I for site-specific tyrosine chlorination in atherosclerotic lesions and generates dysfunctional high-density lipoprotein (2021), Chem. Res. Toxicol., 34, 1672-1680 .
Organisms: Homo sapiens
Natural substrates and products: Cl- + H2O2 + H+ -> HClO + H2O
Substrates and products: apolipoprotein A-I + H2O2 + H+ -> ?; compared with native apolipoprotein A-I, apolipoprotein A-I containing a Y192F mutation is moderately resistant to oxidative inactivation by the enzyme
Cofactors: heme
Function: metabolism (enzyme-mediated damage of lipid-free apolipoprotein A-I impairs its ability to promote cellular cholesterol efflux by the ABCA1 pathway, whereas oxidation to lipid-associated apolipoprotein A-I inhibits lecithin:cholesterol acyltransferase activation, two key steps in reverse cholesterol transport)
Source tissue: blood plasma
Names used: MPO

Noia, M.; Fontenla-Iglesias, F.; Valle, A.; Blanco-Abad, V.; Leiro, J.M.; Lamas, J. Characterization of the turbot Scophthalmus maximus (L.) myeloperoxidase. An insight into the evolution of vertebrate peroxidases (2021), Dev. Comp. Immunol., 118, 103993 .
Organisms: Scophthalmus maximus
Natural substrates and products: Cl- + H2O2 + H+ -> HClO + H2O
Cofactors: heme
Metals and ions: Ca2+ (contains Ca2+)
Expression: down-regulated (in vitro stimulation of head kidney leucocytes with the parasite Philasterides dicentrarchi causes a decrease in enzyme expression)
Source tissue: gill; head kidney (strong expression); neutrophil; spleen
Post-translational modification: glycoprotein (the enzyme has several N- and O-glycosylation sites)
Subunits: homodimer (2 * 75000, SDS-PAGE); homodimer (2 * 74430, calculated from amino acid sequence)
Molecular weight: 150000 Da (gel filtration)
Names used: epx2a; MPO; MPX